Regulon: ydaO-yuaA regulon
Species: Mycobacterium vanbaalenii PYR-1
Database: RegPrecise 3
Biological process: Osmotic stress response; Cell wall metabolism
Regulator family: RF00379
Regulog: ydaO-yuaA - Mycobacteriaceae
Regulator type: RNA regulatory element
Size: 1 genes in 1 operons
Method: comparative genomics reconstruction; positions are relative to the first gene's start codon

Regulated operons:
Operon rpfA
  Element: CACCAATTGCGCCGA... at -222 (score 63.1)
  rpfA (Mvan_5049): Probable resuscitation-promoting factor RpfA
